Relations of Homo sapiens C1orf198 in Comparative Toxicogenomics Database, through Pathway Commons

C1orf198 is affected by FR900359 [PMID 37730182].